Genome-Wide Analysis of Nutrient Signaling Pathways Conserved in Arbuscular Mycorrhizal Fungi
Genome-Wide Analysis of Nutrient Signaling Pathways Conserved in Arbuscular Mycorrhizal Fungi. Xiaoqin Zhou, et al. Microorganisms. 2021 Aug;9(8):1557. PMC8401276, F4

TOR signaling pathways in yeast (A) and AM fungi (B). The amino acids are sensed by Ssy1 and transported by the amino acid permeases (AAPs), while the ammonium is sensed and transported by AMTs/Meps. The increase in amino acids levels also activates TORC1 via the EGO complex, which is composed of Gtr1, Gtr2 and other unknown proteins. TORC1 is localized to the vacuolar membrane, consisting of Tor2, Kog1 and Lst8. The activated TORC1 phosphorylates the downstream targets Sch9 and Tap42. Tap42 associates with phosphatase PP2A (Pph22, Tpd3 and Cdc55/Rts1) and PP2A-related protein phosphatases (Sit4/Ppg1 and Sap190) complexes, along with the regulatory protein Rrd1/2. TORC1 enhances the hyperphosphorylation and association of Gln3/Gat1 and Ure2, preventing the nuclear localization of Gln3/Gat1 via the Tap42-PP2A complex, resulting in the suppression of genes related to nitrogen catabolite repression (NCR) and use of less preferred nitrogen sources. Tip41 interacts with Tap42 to negatively regulate the TOR pathway. Rapamycin binds to its receptor FKBP12 encoded by FPR1 to form a complex, which can bind Tor2, thereby inhibiting TORC1. TORC1 promotes Sch9 activity that can phosphorylate Maf1 to activate RNA polymerase III-transcribed genes. Tap42 effector positively regulated by TORC1 prevents the translation of Gcn4, a transcriptional activator needed for amino acid biosynthesis. Tor2 also can bind to Avo1, Sit4 and Bit61 to form the TORC2 complex. The proteins Tco89, Ego1 and Ego3 are not found in the genomes of AM fungi. The red lines with the arrows indicate facilitation, whereas the blue lines with the dots indicate inhibition and the black arrows represent translocation or transformation.

Possible Homo sapiens genes, matched automatically to the figure's text: GPT2, MAF1, FHL1
